C4 acid pathway: steps and enzymes across species

Class: Photosynthesis. Curated in 12 organisms.

Members:
- NADP-dependent malic enzyme, chloroplastic (EC 1.1.1.40), 4 proteins: (S)-malate + NADP(+) = pyruvate + CO2 + NADPH; oxaloacetate + H(+) = pyruvate + CO2
- Pyruvate, phosphate dikinase, chloroplastic (EC 2.7.9.1), 3 proteins: pyruvate + phosphate + ATP = phosphoenolpyruvate + AMP + diphosphate + H(+)
- Alanine aminotransferase 2 (EC 2.6.1.2), 2 proteins: L-alanine + 2-oxoglutarate = pyruvate + L-glutamate
- Phosphoenolpyruvate carboxylase (EC 4.1.1.31), 2 proteins: oxaloacetate + phosphate = phosphoenolpyruvate + hydrogencarbonate
- Alanine aminotransferase 1, mitochondrial (EC 2.6.1.2, 2.6.1.-), 1 protein: L-alanine + 2-oxoglutarate = pyruvate + L-glutamate
- Alanine aminotransferase 2, mitochondrial (EC 2.6.1.2, 2.6.1.-), 1 protein: L-alanine + 2-oxoglutarate = pyruvate + L-glutamate
- Beta carbonic anhydrase 2, chloroplastic (EC 4.2.1.1), 1 protein: hydrogencarbonate + H(+) = CO2 + H2O
- Glutamate--glyoxylate aminotransferase 1 (EC 2.6.1.4, 2.6.1.2, 2.6.1.44, 2.6.1.-), 1 protein: L-alanine + 2-oxoglutarate = pyruvate + L-glutamate; glyoxylate + L-alanine = glycine + pyruvate; glycine + 2-oxoglutarate = glyoxylate + L-glutamate
- Glutamate--glyoxylate aminotransferase 2 (EC 2.6.1.4, 2.6.1.2, 2.6.1.44, 2.6.1.-), 1 protein: L-alanine + 2-oxoglutarate = pyruvate + L-glutamate; glyoxylate + L-alanine = glycine + pyruvate; glycine + 2-oxoglutarate = glyoxylate + L-glutamate
- Pyruvate, phosphate dikinase regulatory protein, chloroplastic (EC 2.7.11.32, 2.7.4.27), 1 protein: N(tele)-phospho-L-histidyl/L-threonyl-[pyruvate, phosphate dikinase] + ADP = N(tele)-phospho-L-histidyl/O-phospho-L-threonyl-[pyruvate, phosphate dikinase] + AMP + H(+); N(tele)-phospho-L-histidyl/O-phospho-L-threonyl-[pyruvate, phosphate dikinase] + phosphate + H(+) = N(tele)-phospho-L-histidyl/L-threonyl-[pyruvate, phosphate dikinase] + diphosphate
- Phosphoenolpyruvate carboxylase 1 (EC 4.1.1.31), 1 protein: oxaloacetate + phosphate = phosphoenolpyruvate + hydrogencarbonate
- Pyruvate, phosphate dikinase 1, chloroplastic (EC 2.7.9.1), 1 protein: pyruvate + phosphate + ATP = phosphoenolpyruvate + AMP + diphosphate + H(+)
- Phosphoenolpyruvate carboxylase 3 (EC 4.1.1.31), 1 protein: oxaloacetate + phosphate = phosphoenolpyruvate + hydrogencarbonate
- C4 phosphoenolpyruvate carboxylase (EC 4.1.1.31), 1 protein: oxaloacetate + phosphate = phosphoenolpyruvate + hydrogencarbonate
- NAD-dependent malic enzyme, mitochondrial (EC 1.1.1.39), 1 protein: (S)-malate + NAD(+) = pyruvate + CO2 + NADH
